Relations between molecules in a Homo sapiens pathway from PathBank.
The pairs below are inferred automatically from reactions and complexes. Any citations are for those, not for the pair itself.

- ACAT1 catalyses a step that precedes the step catalysed by ACAT2 [PMID 5725512, 15733928, 17371050]; HMGCS2 [PMID 676035, 3709573, 5725512, 7893153, 11479731, 17371050].
- ACAT2 catalyses a step that precedes the step catalysed by ACAT1 [PMID 5725512, 15733928, 17371050]; HMGCS2 [PMID 1358203, 7893153, 15733928].
- CYP51A1 catalyses a step that precedes the step catalysed by TM7SF2 [PMID 2007571, 3771545, 8619637, 11969204, 12618959, 16784888 and 1 more].
- DHCR24 catalyses a step that precedes the step catalysed by CYP51A1, MSMO1; EBP [PMID 10391218, 10391219, 11519011, 14404284, 17984220, 19520779 and 2 more]; SC5D [PMID 3037232, 10344195, 10786622, 11519011, 12189593, 17984220 and 2 more].
- EBP catalyses a step that precedes the step catalysed by DHCR24 [PMID 3037232, 9894009, 10391219, 11519011, 12133002, 17984220 and 2 more]; SC5D [PMID 2422166, 3997841, 9291139, 9894009, 10344195, 10391218 and 8 more].
- FDFT1 catalyses a step that precedes the step catalysed by SQLE [PMID 7864626, 10666321, 10896663].
- FDPS catalyses a step that precedes the step catalysed by GGPS1 [PMID 7295734, 9741684, 10026212, 16684881, 16698791, 33246356].
- GGPS1 catalyses a step that precedes the step catalysed by FDPS [PMID 7295734, 9741684, 10026212, 16684881, 16698791, 33246356].
- HMGCS2 catalyses a step that precedes the step catalysed by ACAT1 [PMID 676035, 3709573, 5725512, 7893153, 11479731, 17371050]; ACAT2 [PMID 1358203, 7893153, 15733928].
- LSS catalyses a step that precedes the step catalysed by CYP51A1 [PMID 2007571, 3771545, 5918048, 8593458, 8619637, 11969204 and 2 more]; DHCR24 [PMID 1577721, 3356951, 3746668, 5918048, 8593458, 14404284 and 3 more].
- MSMO1 catalyses a step that precedes the step catalysed by NSDHL [PMID 240818, 4401584, 7228857, 8663358, 10710235, 12829805 and 1 more].
- MVD catalyses a step that precedes the step catalysed by FDPS [PMID 7295734, 8188698, 8626466, 9741684, 10026212, 16684881 and 2 more]; GGPS1 [PMID 6833883, 8626466, 9741684, 10026212, 16684881, 16698791 and 6 more].
- NSDHL catalyses a step that precedes the step catalysed by HSD17B7 [PMID 4401584, 10710235, 11969204, 12829805, 14506130].
- SC5D catalyses a step that precedes the step catalysed by DHCR24, EBP.
- SQLE catalyses a step that precedes the step catalysed by LSS [PMID 5918048, 8593458, 10666321, 14766201].
- TM7SF2 catalyses a step that precedes the step catalysed by DHCR24; MSMO1 [PMID 16784888].
- 4a-Carboxy-4b-methyl-5a-cholesta-8,24-dien-3b-ol is consumed under control of NSDHL.
- Coenzyme A is consumed under control of ACAT1, ACAT2.
- Each of acetoacetyl-CoA, acetyl-CoA is consumed under control of ACAT1, ACAT2, HMGCS2.
- water is consumed under control of HMGCS2.
- squalene is consumed under control of SQLE [PMID 10666321].
- (S)-2,3-epoxysqualene is consumed under control of LSS [PMID 5918048, 8593458, 14766201, 17925399, 17925400, 18830876 and 1 more].
- (3S)-3-hydroxy-3-methylglutaryl-CoA is consumed under control of HMGCR [PMID 2991281, 6833883, 17015489, 18216769].
- hexadecanoic acid is consumed under control of LIPA, SOAT1.
- (R)-5-diphosphomevalonic acid is consumed under control of MVD [PMID 6833883, 8188698, 8626466, 17015489, 18216769].
- prenyl diphosphate is consumed under control of FDPS, GGPS1 [PMID 9741684, 10026212, 16684881, 33246356]; IDI1.
- cholesterol is consumed under control of DHCR24, LIPA; SOAT1 [PMID 8049197, 8407899, 9020103, 9756920, 9857049, 10438503 and 4 more].
- 5alpha-cholesta-7,24-dien-3beta-ol is consumed under control of DHCR24 [PMID 3037232, 11519011, 17984220, 19520779, 19520780].
- lanosterol is consumed under control of CYP51A1 [PMID 2007571, 3771545, 8619637, 11969204, 18694951, 20149798]; DHCR24 [PMID 1577721, 3356951, 3746668, 14404284, 23050906, 24095826].
- isopentenyl diphosphate is consumed under control of FDPS, GGPS1, IDI1.
- 5alpha-cholest-7-en-3beta-ol is consumed under control of DHCR24; EBP [PMID 11111101]; SC5D [PMID 10344195, 10786622, 12189593, 12812989, 14404284, 26114596].
- geranyl diphosphate is consumed under control of FDPS, GGPS1 [PMID 9741684, 10026212, 16684881].
- 2-trans,6-trans-farnesyl diphosphate is consumed under control of FDFT1.
- (R)-5-phosphomevalonic acid is consumed under control of PMVK.
- desmosterol is consumed under control of DHCR24 [PMID 6833883, 11519011, 17015489, 17984220, 18216769, 19520779 and 2 more].
- cholesta-5,7-dien-3beta-ol is consumed under control of DHCR24, EBP, SC5D.
- 4,4-dimethyl-5alpha-cholesta-8,14,24-trien-3beta-ol is consumed under control of TM7SF2 [PMID 12618959, 16784888].
- zymosterol is consumed under control of DHCR24 [PMID 11519011, 14404284, 17984220, 19520779, 19520780, 26114596]; EBP [PMID 2422166, 9894009, 10391218, 10391219, 12133002].
- 14-demethyllanosterol is consumed under control of DHCR24, MSMO1.
- mevalonic acid is consumed under control of MVK [PMID 9392419].
- Each of 7-dehydrodesmosterol, 24,25-dihydrolanosterol is consumed under control of DHCR24.
- 3-Keto-4-methylzymosterol is consumed under control of HSD17B7.
- 4a-Carboxy-4b-methyl-5a-cholesta-8,24-dien-3b-ol is used to produce 3-Keto-4-methylzymosterol.
- Coenzyme A is used to produce acetyl-CoA.
- acetoacetyl-CoA is used to produce (3S)-3-hydroxy-3-methylglutaryl-CoA, Coenzyme A, acetyl-CoA.
- acetyl-CoA is used to produce (3S)-3-hydroxy-3-methylglutaryl-CoA, Coenzyme A, acetoacetyl-CoA.
- water is used to produce (3S)-3-hydroxy-3-methylglutaryl-CoA, Coenzyme A.
- squalene is used to produce (S)-2,3-epoxysqualene [PMID 1964954, 10666321].
- (S)-2,3-epoxysqualene is used to produce lanosterol [PMID 5918048, 8593458, 14766201, 17925399, 17925400, 18830876 and 1 more].
- (3S)-3-hydroxy-3-methylglutaryl-CoA is used to produce Coenzyme A, mevalonic acid.
- hexadecanoic acid is used to produce cholesteryl ester, water.
- (R)-5-diphosphomevalonic acid is used to produce isopentenyl diphosphate.
- prenyl diphosphate is used to produce isopentenyl diphosphate; geranyl diphosphate [PMID 9741684, 10026212, 16684881, 33246356].
- cholesterol is used to produce water; cholesteryl ester [PMID 4335615, 4340992, 8049197, 8407899, 9756920, 9829992 and 7 more]; desmosterol [PMID 11111101].
- 5alpha-cholesta-7,24-dien-3beta-ol is used to produce 5alpha-cholest-7-en-3beta-ol [PMID 7946524, 17984220, 19520779, 19520780]; 7-dehydrodesmosterol [PMID 3997841, 10344195, 12189593, 12812989].
- lanosterol is used to produce 4,4-dimethyl-5alpha-cholesta-8,14,24-trien-3beta-ol [PMID 2007571, 3771545, 7946524, 8619637, 10405341, 11111101 and 2 more]; 24,25-dihydrolanosterol [PMID 14404284, 23050906, 24095826]; formic acid.
- isopentenyl diphosphate is used to produce 2-trans,6-trans-farnesyl diphosphate, geranyl diphosphate, prenyl diphosphate.
- 5alpha-cholest-7-en-3beta-ol is used to produce 5alpha-cholesta-7,24-dien-3beta-ol [PMID 7946524]; 5alpha-cholest-8-en-3beta-ol [PMID 4475632, 5810070, 11111101, 12133002]; cholesta-5,7-dien-3beta-ol [PMID 10344195, 12189593, 12812989, 14404284, 26114596].
- geranyl diphosphate is used to produce 2-trans,6-trans-farnesyl diphosphate.
- 2-trans,6-trans-farnesyl diphosphate is used to produce squalene.
- (R)-5-phosphomevalonic acid is used to produce (R)-5-diphosphomevalonic acid.
- desmosterol is used to produce cholesterol [PMID 6833883, 11111101, 11519011, 17015489, 17984220, 18216769 and 2 more].
- cholesta-5,7-dien-3beta-ol is used to produce 5alpha-cholest-7-en-3beta-ol, 7-dehydrodesmosterol, 8-Dehydrocholesterol, calciol; cholesterol [PMID 9465114, 14404284, 15670717, 26114596].
- 4,4-dimethyl-5alpha-cholesta-8,14,24-trien-3beta-ol is used to produce 14-demethyllanosterol [PMID 7946524, 9878250, 11969204, 12618959, 16784888].
- zymosterol is used to produce 5alpha-cholesta-7,24-dien-3beta-ol [PMID 2422166, 10391218, 10391219]; 5alpha-cholest-8-en-3beta-ol [PMID 9291139, 9638657, 11519011, 12162789, 14404284, 17984220 and 3 more].
- 14-demethyllanosterol is used to produce 4a-Carboxy-4b-methyl-5a-cholesta-8,24-dien-3b-ol [PMID 6299366, 7430141, 14653780]; 4,4-Dimethyl-5a-cholesta-8-en-3b-ol.
- 4alpha-methylzymosterol is used to produce zymosterol [PMID 11108725].
- mevalonic acid is used to produce (R)-5-phosphomevalonic acid.
- 7-dehydrodesmosterol is used to produce desmosterol [PMID 9465114, 10329655, 11111101]; cholesta-5,7-dien-3beta-ol.
- 24,25-dihydrolanosterol is used to produce lanosterol.
- 3-Keto-4-methylzymosterol is used to produce 4alpha-methylzymosterol.
- Each of ACAT1, ACAT2 controls production of Coenzyme A, acetoacetyl-CoA, acetyl-CoA.
- CYP51A1 controls production of 4,4-dimethyl-5alpha-cholesta-8,14,24-trien-3beta-ol [PMID 2007571, 3771545, 8619637, 11969204, 20149798]; formic acid.
- DHCR24 controls production of 4,4-Dimethyl-5a-cholesta-8-en-3b-ol, 5alpha-cholesta-7,24-dien-3beta-ol, 7-dehydrodesmosterol, cholesta-5,7-dien-3beta-ol, desmosterol, lanosterol; cholesterol [PMID 6833883, 11519011, 17015489, 17984220, 18216769, 19520779 and 2 more]; 5alpha-cholest-8-en-3beta-ol [PMID 11519011, 14404284, 17984220, 19520779, 19520780, 26114596]; 5alpha-cholest-7-en-3beta-ol [PMID 3037232, 11519011, 17984220, 19520779, 19520780]; 24,25-dihydrolanosterol [PMID 1577721, 3356951, 3746668, 14404284, 23050906, 24095826].
- EBP controls production of cholesterol; 5alpha-cholesta-7,24-dien-3beta-ol [PMID 2422166, 9894009, 10391218, 10391219, 12133002]; 5alpha-cholest-8-en-3beta-ol [PMID 11111101].
- FDFT1 controls production of squalene [PMID 1318747, 7864626, 10896663].
- Each of FDPS, GGPS1 controls production of geranyl diphosphate [PMID 9741684, 10026212, 16684881, 33246356]; 2-trans,6-trans-farnesyl diphosphate.
- HMGCR controls production of Coenzyme A, mevalonic acid.
- HMGCS2 controls production of Coenzyme A; (3S)-3-hydroxy-3-methylglutaryl-CoA [PMID 1358203, 7893153, 11479731].
- HSD17B7 controls production of 4alpha-methylzymosterol [PMID 12829805].
- IDI1 controls production of prenyl diphosphate [PMID 8806705]; isopentenyl diphosphate.
- LIPA controls production of cholesteryl ester, water.
- LSS controls production of lanosterol [PMID 5918048, 8593458, 14766201, 17925399, 17925400, 18830876 and 1 more].
- MSMO1 controls production of 4a-Carboxy-4b-methyl-5a-cholesta-8,24-dien-3b-ol.
- MVD controls production of isopentenyl diphosphate.
- MVK controls production of (R)-5-phosphomevalonic acid.
- NSDHL controls production of 3-Keto-4-methylzymosterol.
- PMVK controls production of (R)-5-diphosphomevalonic acid [PMID 6833883, 11111079, 14729858, 16519518, 17015489, 18216769].
- SC5D controls production of 5alpha-cholest-7-en-3beta-ol; cholesta-5,7-dien-3beta-ol [PMID 10344195, 10786622, 12189593, 12812989, 14404284, 26114596].
- SOAT1 controls production of water; cholesteryl ester [PMID 8049197, 8407899, 9756920, 10438503, 11584272, 15850387 and 2 more].
- SQLE controls production of (S)-2,3-epoxysqualene [PMID 10666321].
- TM7SF2 controls production of 14-demethyllanosterol [PMID 12618959, 16784888].
- Coenzyme A reacts with acetoacetyl-CoA.
- acetoacetyl-CoA reacts with acetyl-CoA, water.
- acetyl-CoA reacts with water.
- hexadecanoic acid reacts with cholesterol.
- prenyl diphosphate reacts with isopentenyl diphosphate.
- isopentenyl diphosphate reacts with geranyl diphosphate.

Genes (23): ACAT1, ACAT2, CYP51A1, DHCR24, EBP, FDFT1, FDPS, GGPS1, HMGCR, HMGCS2, HSD17B7, IDI1, LIPA, LSS, MSMO1, MVD, MVK, NSDHL, PMVK, SC5D, SOAT1, SQLE, TM7SF2
Small molecules (35): (3S)-3-hydroxy-3-methylglutaryl-CoA; (R)-5-diphosphomevalonic acid; (R)-5-phosphomevalonic acid; (S)-2,3-epoxysqualene; 14-demethyllanosterol; 2-trans,6-trans-farnesyl diphosphate; 24,25-dihydrolanosterol; 3-Keto-4-methylzymosterol; 4,4-Dimethyl-5a-cholesta-8-en-3b-ol; 4,4-dimethyl-5alpha-cholesta-8,14,24-trien-3beta-ol; 4a-Carboxy-4b-methyl-5a-cholesta-8,24-dien-3b-ol; 4alpha-methylzymosterol; 5alpha-cholest-7-en-3beta-ol; 5alpha-cholest-8-en-3beta-ol; 5alpha-cholesta-7,24-dien-3beta-ol; 7-dehydrodesmosterol; 8-Dehydrocholesterol; Coenzyme A; acetoacetyl-CoA; acetyl-CoA; calciol; cholesta-5,7-dien-3beta-ol; cholesterol; cholesteryl ester; desmosterol; formic acid; geranyl diphosphate; hexadecanoic acid; isopentenyl diphosphate; lanosterol; mevalonic acid; prenyl diphosphate; squalene; water; zymosterol

Pathway: Fluvastatin Action Pathway